MNXR204706: reaction in the MetaNetX namespace

Reaction: PMF (MNXM01) [side 1] + ezetimibe phenoxy glucuronide (MNXM1412522) [side 1] = PMF (MNXM01) [side 2] + ezetimibe phenoxy glucuronide (MNXM1412522) [side 2]
Mass and charge balanced. Transport between compartments.

The same reaction in each source database:
- VMH EZTMB_GLCt2: h [extracellular] + Ezetimibe Glucuronide [extracellular] => h [cytosol] + Ezetimibe Glucuronide [cytosol]
- VMH EZTMB_GLCt2pp: h [periplasm] + Ezetimibe Glucuronide [periplasm] => h [cytosol] + Ezetimibe Glucuronide [cytosol]
